mafosfamide
Rattus norvegicus, Comparative Toxicogenomics Database, MeSH C048341

Mafosfamide results in increased activity of protein:
- Casp3, Casp8, Casp9 (PMID 11723234)

Mafosfamide results in increased cleavage of protein:
- Parp1 (PMID 11723234)

Interactions in context:
- BCL2 inhibits the reaction [mafosfamide results in increased activity of CASP3 protein] (PMID 11723234)

Effects on cell and tissue processes:
- BAX promotes the reaction [mafosfamide results in increased apoptotic DNA fragmentation], in Neuroglia, Cell Line, Tumor (PMID 11723234)
- BCL2 inhibits the reaction [mafosfamide results in increased apoptotic DNA fragmentation], in Neuroglia, Cell Line, Tumor (PMID 11723234)
- mafosfamide results in increased apoptotic DNA fragmentation, in Neuroglia, Cell Line, Tumor (PMID 11723234)
- BAX promotes the reaction [mafosfamide results in increased apoptotic process], in Neuroglia, Cell Line, Tumor (PMID 11723234)
- BCL2 inhibits the reaction [mafosfamide results in increased apoptotic process], in Neuroglia, Cell Line, Tumor (PMID 11723234)
- mafosfamide results in increased apoptotic process, in Neuroglia, Cell Line, Tumor (PMID 11723234)
- [mafosfamide results in increased apoptotic process] which results in increased activity of CASP8 protein, in Neuroglia, Cell Line, Tumor (PMID 11723234)
- [mafosfamide results in increased apoptotic process] which results in increased activity of CASP9 protein, in Neuroglia, Cell Line, Tumor (PMID 11723234)
- [mafosfamide results in increased apoptotic process] which results in increased cleavage of CASP3 protein, in Neuroglia, Cell Line, Tumor (PMID 11723234)
- [mafosfamide results in increased apoptotic process] which results in increased cleavage of PARP1 protein, in Neuroglia, Cell Line, Tumor (PMID 11723234)
- BCL2 inhibits the reaction [mafosfamide results in decreased cell cycle], in Neuroglia, Cell Line, Tumor (PMID 11723234)
- mafosfamide results in decreased cell cycle, in Neuroglia, Cell Line, Tumor (PMID 11723234)
- BAX promotes the reaction [mafosfamide results in decreased cell population proliferation], in Neuroglia, Cell Line, Tumor (PMID 11723234)
- BCL2 affects the reaction [mafosfamide results in decreased cell population proliferation], in Neuroglia, Cell Line, Tumor (PMID 11723234)
- mafosfamide results in decreased cell population proliferation, in Neuroglia, Cell Line, Tumor (PMID 11723234)
